malonate degradation II (biotin-dependent)

Organisms with evidence: Malonomonas rubra
Source: MetaCyc
The source copy stores no step order; order and directions below are inferred from shared metabolites.

Reactions in order:
1. [a carboxylated biotinylated MadF protein] + Na+ + H+ => CO2 + [a biotinylated MadF protein] + Na+ [out] (EC 7.2.4.1; RXN-9777)
   enzyme: carboxybiotin decarboxylase, gene not recorded
   follows step 2
2. a malonyl-[holo malonate decarboxylase acyl-carrier protein] + [a biotinylated MadF protein] => an acetyl-[holo malonate decarboxylase acyl-carrier protein] + [a carboxylated biotinylated MadF protein] (EC 2.1.3.10; RXN-9775)
   enzyme: malonyl-[acyl-carrier protein]:biotin-protein carboxyltransferase [Malonomonas rubra], encoded by madC (O06926) + madD (O06927)
   follows step 4
3. [a holo malonate decarboxylase acyl-carrier-protein] + ATP + acetate => an acetyl-[holo malonate decarboxylase acyl-carrier protein] + AMP + diphosphate (EC 6.2.1.35; RXN-9776)
   enzyme: acyl-carrier protein: acetate ligase [Malonomonas rubra], encoded by madH (O06928)
   follows step 4
4. an acetyl-[holo malonate decarboxylase acyl-carrier protein] + malonate => a malonyl-[holo malonate decarboxylase acyl-carrier protein] + acetate (EC 2.3.1.187; RXN-9729)
   enzyme: malonate decarboxylase acetyl-[acp]:malonate-[acp] transferase [Klebsiella pneumoniae], encoded by mdcA (O32711)
   enzyme: acetyl-[acyl-carrier protein]:malonate [acyl-carrier protein] transferase [Malonomonas rubra], encoded by madA (O06924)
   follows step 2

Genes (5): madC, madD, madH, mdcA, madA

Identifier: PWY-6060
Pathway class: Malonate Degradation
Expected taxonomic range: Bacteria
References: PMID 13013230, 9128730, 11902724, 1628643, 10561613, 786256

Summary:
General Background

Malonate is found in small amounts in plants [PMID 13013230] and is produced by some bacteria [PMID 786256]. Most of the malonate in the environment, however, comes from industrial production. The dimethyl and diethyl forms, in particularly, are produced at more than 12,000 tons per year (1995) [PMID 11902724].

Several strains of bacteria are able to utilize malonate as sole source of carbon and energy. The key reaction in the pathway is the decarboxylation of malonate to acetate. Malonate is a rather inert compound, and its decarboxylation under physiological conditions requires an activation step, in which malonate forms a thioester derivative.

Two types of malonate decarboxylases have been described. The first type (described here), which has been characterized in the anaerobe Malonomonas rubra, is EC 4.1.1.89, biotin-dependent malonate decarboxylase, an enzyme complex that also functions as a Na+-translocating pump. In this enzyme the carboxylate group is first transferred to a biotin carrier protein that shuttles it to the membrane-bound decarboxylase subunit (see malonate degradation II (biotin-dependent)).

The second type (described in malonate degradation I (biotin-independent)) is EC 4.1.1.88, biotin-independent malonate decarboxylase, a cytosolic enzyme copmplex that releases the carboxylate group directly to the cytosol [PMID 10561613].

About This Pathway

Unlike the biotin-independent malonate decarboxylase from Klebsiella pneumoniae, the biotin-dependent malonate decarboxylase from Malonomonas rubra comprises water-soluble cytoplasmic and membrane components that are not assembled into a single enzyme complex [PMID 1628643].

Prior to decarboxylation, malonate needs to be activated by binding to an acyl-carrier protein [acp] subunit, encoded by the madE gene. There are several steps that need to take place prior to this activation reaction. First, the [acp] subunit needs to be pre-activated by binding a unique 2'-(5''-triphospho-α-D-ribosyl)-3'-dephospho-CoA cofactor, which is also used by the citrate lyase enzyme complex (see malonate decarboxylase activation). Following this pre-activation, the [acp] subunit binds an acetyl group in a reaction catalyzed by EC 6.2.1.35, ACP-SH:acetate ligase (encoded by the madH gene), forming an acetyl-[holo malonate decarboxylase acyl-carrier protein]. Finally, this acetylated form can exchange the acetyl group for malonate in a reaction catalyzed by EC 2.3.1.187, acetyl-S-ACP:malonate ACP transferase (encoded by the madA gene).

Once activated and bound to the [acp] subunit as a malonyl-[holo malonate decarboxylase acyl-carrier protein], the malonyl group becomes the substrate for the EC 2.1.3.10, malonyl-S-ACP:biotin-protein carboxyltransferase (encoded by the madC and madD genes), which transfers a carboxylate moiety group from the bound-malonyl group to a biotin-carrier protein, encoded by the madF gene. The carboxylated biotin-carrier protein travels to carboxybiotin decarboxylase, the membrane bound component of the malonate decarboxylase complex, which releases the carboxyl group. The enzyme couples this exergonic reaction to Na+ ion pumping across the membrane, building up a gradient. After transfering the carboxylate group to the biotin-carrier protein, the [acp] subunit returns to its acetylated form, and is ready to bind a new malonate molecule. Thus, the enzyme catalyzes a continous turnover of malonate to acetate and CO2 [PMID 11902724].

An operon that encodes all of the components that are involved in this pathway has been sequenced [PMID 9128730].

The overall process is described by EC 4.1.1.89, biotin-dependent malonate decarboxylase: malonate + H+ = acetate + CO2
